OptFlux repository model iTO977: Glycine, serine, and threonine metabolism
Organism: Saccharomyces cerevisiae S288C
21 reactions and 19 genes.

reaction | equation | compartment | EC | gene rule | PMID
Aspartokinase | L-aspartate_C4H7NO4 + ATP_C10H16N5O13P3 -> 4-phospho-L-aspartate_C4H8NO7P + ADP_C10H15N5O10P2 | cytoplasm | 2.7.2.4 | HOM3 [YER052C] | -
Aspartate-semialdehyde dehydrogenase | 4-phospho-L-aspartate_C4H8NO7P + NADPH_C21H30N7O17P3 -> L-aspartate 4-semialdehyde_C4H7NO3 + NADP(+)_C21H28N7O17P3 + phosphate_H3O4P | cytoplasm | 1.2.1.11 | HOM2 [YDR158W] | -
Homoserine dehydrogenase | NADH_C21H29N7O14P2 + L-aspartate 4-semialdehyde_C4H7NO3 -> NAD(+)_C21H27N7O14P2 + L-homoserine_C4H9NO3 | cytoplasm | 1.1.1.3 | HOM6 [YJR139C] | -
Homoserine kinase | L-homoserine_C4H9NO3 + ATP_C10H16N5O13P3 -> O-phospho-L-homoserine_C4H10NO6P + ADP_C10H15N5O10P2 | cytoplasm | 2.7.1.39 | THR1 [YHR025W] | -
Threonine synthase | O-phospho-L-homoserine_C4H10NO6P -> L-threonine_C4H9NO3 + phosphate_H3O4P | cytoplasm | 4.2.3.1 | THR4 [YCR053W] | -
Threonine dehydrogenase | L-threonine_C4H9NO3 + NAD(+)_C21H27N7O14P2 -> NADH_C21H29N7O14P2 + glycine_C2H5NO2 + acetate_C2H4O2 | cytoplasm | 1.1.1.103 | - | -
Aminomethyltransferase, mitochondrial | NAD(+)_C21H27N7O14P2 + tetrahydrofolate_C19H23N7O6 + glycine_C2H5NO2 -> NADH_C21H29N7O14P2 + CO2_CO2 + NH3_H3N + 5,10-methylenetetrahydrofolate_C20H23N7O6 | cytoplasm | 2.1.2.10 | GCV1 [YDR019C] | -
Serine hydroxymethyltransferase, cytosolic | L-serine_C3H7NO3 + tetrahydrofolate_C19H23N7O6 <-> glycine_C2H5NO2 + 5,10-methylenetetrahydrofolate_C20H23N7O6 | cytoplasm | 2.1.2.1 | SHM2 [YLR058C] | -
Alanine--glyoxylate aminotransferase 1 | glyoxylate_C2H2O3 + L-alanine_C3H7NO2 <-> pyruvate_C3H4O3 + glycine_C2H5NO2 | cytoplasm | 2.6.1.44 | AGX1 [YFL030W] | -
Low specificity L-threonine aldolase | glycine_C2H5NO2 + acetaldehyde_C2H4O -> L-threonine_C4H9NO3 | cytoplasm | 4.1.2.5 | GLY1 [YEL046C] | -
L-threonine dehydratase | L-threonine_C4H9NO3 -> 2-oxobutanoate_C4H6O3 + NH3_H3N | cytoplasm | 4.3.1.19 | CHA1 [YCL064C] | -
D-3-phosphoglycerate dehydrogenase 1 | NAD(+)_C21H27N7O14P2 + 3-phospho-D-glycerate_C3H7O7P -> 3-phosphonooxypyruvate_C3H5O7P + NADH_C21H29N7O14P2 | cytoplasm | 1.1.1.95 | SER3 [YER081W] or SER33 [YIL074C] | -
Phosphoserine aminotransferase | 3-phosphonooxypyruvate_C3H5O7P + L-glutamate_C5H9NO4 -> 2-oxoglutarate_C5H6O5 + O-phosphoserine_C3H8NO6P | cytoplasm | 2.6.1.52 | SER1 [YOR184W] | -
Phosphoserine phosphatase | O-phosphoserine_C3H8NO6P -> L-serine_C3H7NO3 + phosphate_H3O4P | cytoplasm | 3.1.3.3 | SER2 [YGR208W] | -
Cystathionine beta-synthase | homocysteine_C4H9NO2S + L-serine_C3H7NO3 -> L-cystathionine_C7H14N2O4S | cytoplasm | 4.2.1.22 | CYS4 [YGR155W] | -
L-serine dehydratase | L-serine_C3H7NO3 -> pyruvate_C3H4O3 + NH3_H3N | cytoplasm | 4.3.1.17 | (CHA1 [YCL064C] or SDL1 [YIL167W]) or SDL1 [YIL168W] | -
Homoserine dehydrogenase | L-aspartate 4-semialdehyde_C4H7NO3 + NADPH_C21H30N7O17P3 -> NADP(+)_C21H28N7O17P3 + L-homoserine_C4H9NO3 | cytoplasm | 1.1.1.3 | HOM6 [YJR139C] | -
Serine hydroxymethyltransferase, mitochondrial | L-serine_C3H7NO3 + tetrahydrofolate_C19H23N7O6 <-> 5,10-methylenetetrahydrofolate_C20H23N7O6 + glycine_C2H5NO2 | mitochondrion | 2.1.2.1 | SHM1 [YBR263W] | -
Aminomethyltransferase, mitochondrial | NAD(+)_C21H27N7O14P2 [mitochondrion] + tetrahydrofolate_C19H23N7O6 [mitochondrion] + glycine_C2H5NO2 [mitochondrion] -> 5,10-methylenetetrahydrofolate_C20H23N7O6 [mitochondrion] + CO2_CO2 [cytoplasm] + NADH_C21H29N7O14P2 [mitochondrion] + NH3_H3N [cytoplasm] | several | 2.1.2.10 | GCV1 [YDR019C] | -
Glycine dehydrogenase [decarboxylating], mitochondrial | lipoamide_C8H15NOS2 + glycine_C2H5NO2 <-> CO2_CO2 + S-aminomethyldihydrolipoylprotein_C9H19N2OS2R | mitochondrion | 1.4.4.2 | GCV2 [YMR189W] | -
Threonine dehydratase, mitochondrial | L-threonine_C4H9NO3 -> 2-oxobutanoate_C4H6O3 + NH3_H3N | mitochondrion | 4.3.1.19 | ILV1 [YER086W] | -

Genes: HOM6, GCV1, HOM2, HOM3, GCV2, SER1, SHM1, SHM2, AGX1, THR1, CYS4, CHA1, SDL1, THR4, SER3, SER33, SER2, ILV1, GLY1